MNXR162448: Ribitol-5-phosphate 1-dehydrogenase

Reaction: D-ribulose 5-phosphate (MNXM145) + 2 H(+) (MNXM1) + NADPH (MNXM738702) = NADP(+) (MNXM5) + D-ribitol 5-phosphate (MNXM744872)
Mass and charge balanced.
Compounds:
- D-ribulose 5-phosphate (MNXM145; chebi:58121), C5H9O8P, charge -2, SMILES O=C(CO)[C@H](O)[C@H](O)COP(=O)([O-])[O-]
- H(+) (MNXM1; mnx:PROTON), H, charge 1, SMILES [H+]
- NADPH (MNXM738702; chebi:57783), C21H26N7O17P3, charge -4, SMILES NC(=O)C1=CN([C@@H]2O[C@H](COP(=O)([O-])OP(=O)([O-])OC[C@H]3O[C@@H](N4C=NC5=C4N=CN=C5N)[C@H](OP(=O)([O-])[O-])[C@@H]3O)[C@@H](O)[C@H]2O)C=CC1
- NADP(+) (MNXM5; chebi:58349), C21H25N7O17P3, charge -3, SMILES NC(=O)C1=CC=C[N+]([C@@H]2O[C@H](COP(=O)([O-])OP(=O)([O-])OC[C@H]3O[C@@H](N4C=NC5=C4N=CN=C5N)[C@H](OP(=O)([O-])[O-])[C@@H]3O)[C@@H](O)[C@H]2O)=C1
- D-ribitol 5-phosphate (MNXM744872; biggM:rbt5p), C5H12O8P, charge -1, SMILES O=P([O-])(O)OCC(O)C(O)C(O)CO

The same reaction in each source database:
- BiGG RBT5PD (Ribitol-5-phosphate 1-dehydrogenase): Nicotinamide adenine dinucleotide phosphate + D-ribitol 5-phosphate = H+ + Nicotinamide adenine dinucleotide phosphate - reduced + D-Ribulose 5-phosphate
- VMH RPOR: Nicotinamide adenine dinucleotide phosphate + D_Ribitol_5_phosphate => Nicotinamide adenine dinucleotide phosphate - reduced + 2 h + D-ribulose 5-phosphate(2-)
